STK38L: innate immunity interactions
Curated in InnateDB. Organism: Homo sapiens.

ADRB2 physically associates with STK38L (physical association). coimmunoprecipitation, epithelial cell, embryonic kidney cell line, PMID 23798571